20-hydroxy-5,8,11,14-eicosatetraenoic acid
Oryctolagus cuniculus, Comparative Toxicogenomics Database, MeSH C055987

20-hydroxy-5,8,11,14-eicosatetraenoic acid results in increased activity of protein:
- PLD1 (PMID 15964316)
